Ulk1 (MGI:MGI:1270126)
Organism: Mus musculus
Type: Gene Ontology causal activity model

Annotated activities:
- Ulk1 acts causally upstream of or within protein autophosphorylation [direct assay: PMID 9600096]
- Ulk1 acts causally upstream of or within macroautophagy [mutant phenotype: PMID 21258367]
- Ulk1 acts causally upstream of or within receptor internalization (occurs in dorsal root ganglion; occurs in sensory neuron; primary input Ntrk1) [mutant phenotype: PMID 17389358]
- Ulk1 acts causally upstream of or within cerebellar granule cell differentiation (occurs in cerebellum; results in acquisition of features of granule cell) [mutant phenotype: PMID 10624947]
- Ulk1 acts causally upstream of or within axonogenesis [direct assay: PMID 15014045]
- Ulk1 acts causally upstream of or within axon extension (occurs in dorsal root ganglion; occurs in sensory neuron) [mutant phenotype: PMID 17389358]
- Ulk1 acts causally upstream of or within Ras protein signal transduction (occurs in granule cell) [direct assay: PMID 15014045]
- Ulk1 acts causally upstream of or within negative regulation of collateral sprouting [mutant phenotype: PMID 17389358]
- Ulk1 acts causally upstream of or within radial glia guided migration of cerebellar granule cell (occurs in cerebellum; results in movement of granule cell) [mutant phenotype: PMID 10624947]
- Ulk1 acts causally upstream of or within neuron projection development (occurs in cerebellum; occurs in granule cell) [mutant phenotype: PMID 10624947]
- Ulk1 acts causally upstream of or within regulation of neurotrophin TRK receptor signaling pathway [mutant phenotype: PMID 17389358]
- Ulk1 has protein binding; input Sqstm1 [physical interaction: PMID 17389358]
- Ulk1 has protein binding; input Sdcbp [physical interaction: PMID 15014045]
- Ulk1 has protein binding; input Syngap1 [physical interaction: PMID 15014045]
- Ulk1 has protein kinase activity [direct assay: PMID 10624947]
Other statements:
- Ulk1 (located in autophagosome) [sequence orthology: GO_REF:0000008]
- Ulk1 (located in cytoplasm (part of granule cell; part of cerebellum)) [direct assay: PMID 10624947]
- Ulk1 (located in cytoplasmic vesicle membrane (part of granule cell)) [direct assay: PMID 15014045]
- Ulk1 (located in membrane) [direct assay: PMID 15014045]
- Ulk1 (located in neuron projection (part of granule cell)) [direct assay: PMID 15014045]
- Ulk1 (located in neuron projection (part of granule cell; part of cerebellum)) [direct assay: PMID 10624947]
- Ulk1 (located in neuronal cell body (part of cerebellum; part of granule cell)) [direct assay: PMID 10624947]
- Ulk1 (located in phagophore assembly site) [direct assay: PMID 21220506]
- Ulk1 (part of Atg1/ULK1 kinase complex) [direct assay: PMID 19211835]